Uridine diphosphate glucose
Organism: Homo sapiens

Receptors in cell-cell communication lists:
1. GPR17 (Uracil nucleotide/cysteinyl leukotriene receptor): listed by MEBOCOST; metabolite receptor
2. P2RY14 (P2Y purinoceptor 14): listed by MEBOCOST; metabolite receptor; PMID 24335194